RHEA:64964: dUTP + 2 H2O = dUMP + 2 phosphate + 2 H(+)

Left side:
- dUTP [dUTP(4−)]: CHEBI:61555; formula C9H11N2O14P3, charge -4; SMILES O=c1ccn([C@H]2C[C@H](O)[C@@H](COP(=O)([O-])OP(=O)([O-])OP(=O)([O-])[O-])O2)c(=O)[nH]1
- 2 x H2O [water]: CHEBI:15377; formula H2O, charge 0; SMILES O
Right side:
- dUMP [dUMP(2−)]: CHEBI:246422; formula C9H11N2O8P, charge -2; SMILES O=c1ccn([C@H]2C[C@H](O)[C@@H](COP(=O)([O-])[O-])O2)c(=O)[nH]1
- 2 x phosphate [hydrogenphosphate]: CHEBI:43474; formula HO4P, charge -2; SMILES O=P([O-])([O-])O
- 2 x H(+) [hydron]: CHEBI:15378; formula H, charge 1; SMILES [H+]
Reaction SMILES (left to right): O=C1C=CN([C@H]2C[C@H](O)[C@@H](COP(=O)([O-])OP(=O)([O-])OP(=O)([O-])[O-])O2)C(=O)N1.[H]O[H].[H]O[H]>>O=C1C=CN([C@H]2C[C@H](O)[C@@H](COP(=O)([O-])[O-])O2)C(=O)N1.O=P([O-])([O-])O.O=P([O-])([O-])O.[H+].[H+]
Status: approved, chemically balanced.
Cross-references: MetaCyc RXN-14199
Comment: Multi-step reaction: RHEA:64968 and RHEA:64972.
Specific form of: a 2'-deoxyribonucleoside 5'-triphosphate + 2 H2O = a 2'-deoxyribonucleoside 5'-phosphate + 2 phosphate + 2 H(+) (RHEA:64912)

Literature: PMID:15576788
